Enzyme Inhibitors (part 4 of 9)
Homo sapiens, Comparative Toxicogenomics Database, MeSH D004791

- [Enzyme Inhibitors results in decreased activity of OGA protein] which results in increased O-linked glycosylation of HMGB2 protein (PMID 23301498)
- [Enzyme Inhibitors results in decreased activity of OGA protein] which results in increased O-linked glycosylation of HMGB3 protein (PMID 23301498)
- [Enzyme Inhibitors results in decreased activity of OGA protein] which results in increased O-linked glycosylation of HMGCS1 protein (PMID 23301498)
- [Enzyme Inhibitors results in decreased activity of OGA protein] which results in increased O-linked glycosylation of HMGN2 protein (PMID 23301498)
- [Enzyme Inhibitors results in decreased activity of OGA protein] which results in increased O-linked glycosylation of HMOX2 protein (PMID 23301498)
- [Enzyme Inhibitors results in decreased activity of OGA protein] which results in increased O-linked glycosylation of HNRNPA0 protein (PMID 23301498)
- [Enzyme Inhibitors results in decreased activity of OGA protein] which results in increased O-linked glycosylation of HNRNPA1 protein (PMID 23301498)
- [Enzyme Inhibitors results in decreased activity of OGA protein] which results in increased O-linked glycosylation of HNRNPA3 protein (PMID 23301498)
- [Enzyme Inhibitors results in decreased activity of OGA protein] which results in increased O-linked glycosylation of HNRNPAB protein (PMID 23301498)
- [Enzyme Inhibitors results in decreased activity of OGA protein] which results in increased O-linked glycosylation of HNRNPC protein (PMID 23301498)
- [Enzyme Inhibitors results in decreased activity of OGA protein] which results in increased O-linked glycosylation of HNRNPD protein (PMID 23301498)
- [Enzyme Inhibitors results in decreased activity of OGA protein] which results in increased O-linked glycosylation of HNRNPDL protein (PMID 23301498)
- [Enzyme Inhibitors results in decreased activity of OGA protein] which results in increased O-linked glycosylation of HNRNPF protein (PMID 23301498)
- [Enzyme Inhibitors results in decreased activity of OGA protein] which results in increased O-linked glycosylation of HNRNPH1 protein (PMID 23301498)
- [Enzyme Inhibitors results in decreased activity of OGA protein] which results in increased O-linked glycosylation of HNRNPH2 protein (PMID 23301498)
- [Enzyme Inhibitors results in decreased activity of OGA protein] which results in increased O-linked glycosylation of HNRNPH3 protein (PMID 23301498)
- [Enzyme Inhibitors results in decreased activity of OGA protein] which results in increased O-linked glycosylation of HNRNPK protein (PMID 23301498)
- [Enzyme Inhibitors results in decreased activity of OGA protein] which results in increased O-linked glycosylation of HNRNPL protein (PMID 23301498)
- [Enzyme Inhibitors results in decreased activity of OGA protein] which results in increased O-linked glycosylation of HNRNPLL protein (PMID 23301498)
- [Enzyme Inhibitors results in decreased activity of OGA protein] which results in increased O-linked glycosylation of HNRNPM protein (PMID 23301498)
- [Enzyme Inhibitors results in decreased activity of OGA protein] which results in increased O-linked glycosylation of HNRNPR protein (PMID 23301498)
- [Enzyme Inhibitors results in decreased activity of OGA protein] which results in increased O-linked glycosylation of HNRNPU protein (PMID 23301498)
- [Enzyme Inhibitors results in decreased activity of OGA protein] which results in increased O-linked glycosylation of HNRNPUL1 protein (PMID 23301498)
- [Enzyme Inhibitors results in decreased activity of OGA protein] which results in increased O-linked glycosylation of HNRNPUL2 protein (PMID 23301498)
- [Enzyme Inhibitors results in decreased activity of OGA protein] which results in increased O-linked glycosylation of HOMER1 protein (PMID 23301498)
- [Enzyme Inhibitors results in decreased activity of OGA protein] which results in increased O-linked glycosylation of HPRT1 protein (PMID 23301498)
- [Enzyme Inhibitors results in decreased activity of OGA protein] which results in increased O-linked glycosylation of HPX protein (PMID 23301498)
- [Enzyme Inhibitors binds to and results in decreased activity of SOS1 protein] inhibits the reaction [HRAS protein binds to Guanosine Triphosphate] (PMID 25825487)
- [Enzyme Inhibitors binds to and results in decreased activity of SOS1 protein] promotes the reaction [HRAS protein binds to Guanosine Diphosphate] (PMID 25825487)
- Enzyme Inhibitors inhibits the reaction [SOS1 protein binds to [HRAS protein binds to Guanosine Diphosphate]] (PMID 25825487)
- [Enzyme Inhibitors results in decreased activity of OGA protein] which results in increased O-linked glycosylation of HRNR protein (PMID 23301498)
- [Enzyme Inhibitors results in decreased activity of OGA protein] which results in increased O-linked glycosylation of HSD17B10 protein (PMID 23301498)
- [Enzyme Inhibitors results in decreased activity of OGA protein] which results in increased O-linked glycosylation of HSP90AA1 protein (PMID 23301498)
- [Enzyme Inhibitors results in decreased activity of OGA protein] which results in increased O-linked glycosylation of HSP90AB1 protein (PMID 23301498)
- [Enzyme Inhibitors results in decreased activity of OGA protein] which results in increased O-linked glycosylation of HSP90B1 protein (PMID 23301498)
- [Enzyme Inhibitors results in decreased activity of OGA protein] which results in increased O-linked glycosylation of HSPA1A protein (PMID 23301498)
- [Enzyme Inhibitors results in decreased activity of OGA protein] which results in increased O-linked glycosylation of HSPA4 protein (PMID 23301498)
- [Enzyme Inhibitors results in decreased activity of OGA protein] which results in increased O-linked glycosylation of HSPA4L protein (PMID 23301498)
- [Enzyme Inhibitors results in decreased activity of OGA protein] which results in increased O-linked glycosylation of HSPA5 protein (PMID 23301498)
- [Enzyme Inhibitors results in decreased activity of OGA protein] which results in increased O-linked glycosylation of HSPA8 protein (PMID 23301498)
- [Enzyme Inhibitors results in decreased activity of OGA protein] which results in increased O-linked glycosylation of HSPA9 protein (PMID 23301498)
- [Enzyme Inhibitors results in decreased activity of OGA protein] which results in increased O-linked glycosylation of HSPBP1 protein (PMID 23301498)
- [Enzyme Inhibitors results in decreased activity of OGA protein] which results in increased O-linked glycosylation of HSPD1 protein (PMID 23301498)
- [Enzyme Inhibitors results in decreased activity of OGA protein] which results in increased O-linked glycosylation of HSPE1 protein (PMID 23301498)
- [Enzyme Inhibitors results in decreased activity of OGA protein] which results in increased O-linked glycosylation of HSPH1 protein (PMID 23301498)
- [Enzyme Inhibitors results in decreased activity of OGA protein] which results in increased O-linked glycosylation of HUWE1 protein (PMID 23301498)
- [Enzyme Inhibitors results in decreased activity of OGA protein] which results in increased O-linked glycosylation of HYOU1 protein (PMID 23301498)
- [Enzyme Inhibitors results in decreased activity of OGA protein] which results in increased O-linked glycosylation of IAH1 protein (PMID 23301498)
- [Enzyme Inhibitors results in decreased activity of OGA protein] which results in increased O-linked glycosylation of IARS1 protein (PMID 23301498)
- [Enzyme Inhibitors results in decreased activity of OGA protein] which results in increased O-linked glycosylation of IBA57 protein (PMID 23301498)
- [Enzyme Inhibitors results in decreased activity of OGA protein] which results in increased O-linked glycosylation of IDI1 protein (PMID 23301498)
- [Enzyme Inhibitors results in decreased activity of OGA protein] which results in increased O-linked glycosylation of IFRD1 protein (PMID 23301498)
- [Enzyme Inhibitors results in decreased activity of OGA protein] which results in increased O-linked glycosylation of IGBP1 protein (PMID 23301498)
- [Enzyme Inhibitors results in decreased activity of OGA protein] which results in increased O-linked glycosylation of IGF2BP1 protein (PMID 23301498)
- [Enzyme Inhibitors results in decreased activity of OGA protein] which results in increased O-linked glycosylation of IGF2BP3 protein (PMID 23301498)
- [Enzyme Inhibitors results in decreased activity of OGA protein] which results in increased O-linked glycosylation of IGF2R protein (PMID 23301498)
- [Enzyme Inhibitors results in decreased activity of OGA protein] which results in increased O-linked glycosylation of IK protein (PMID 23301498)
- [Enzyme Inhibitors results in decreased activity of OGA protein] which results in increased O-linked glycosylation of IKBKB protein (PMID 23301498)
- [Enzyme Inhibitors results in decreased activity of OGA protein] which results in increased O-linked glycosylation of IKBKG protein (PMID 23301498)
- [Enzyme Inhibitors results in decreased activity of OGA protein] which results in increased O-linked glycosylation of ILF2 protein (PMID 23301498)
- [Enzyme Inhibitors results in decreased activity of OGA protein] which results in increased O-linked glycosylation of ILF3 protein (PMID 23301498)
- [Enzyme Inhibitors results in decreased activity of OGA protein] which results in increased O-linked glycosylation of ILKAP protein (PMID 23301498)
- [Enzyme Inhibitors results in decreased activity of OGA protein] which results in increased O-linked glycosylation of IMPDH1 protein (PMID 23301498)
- [Enzyme Inhibitors results in decreased activity of OGA protein] which results in increased O-linked glycosylation of IMPDH2 protein (PMID 23301498)
- [Enzyme Inhibitors results in decreased activity of OGA protein] which results in increased O-linked glycosylation of INA protein (PMID 23301498)
- [Enzyme Inhibitors results in decreased activity of OGA protein] which results in increased O-linked glycosylation of INF2 protein (PMID 23301498)
- [Enzyme Inhibitors results in decreased activity of OGA protein] which results in increased O-linked glycosylation of ING2 protein (PMID 23301498)
- [Enzyme Inhibitors results in decreased activity of OGA protein] which results in increased O-linked glycosylation of INPP4A protein (PMID 23301498)
- [Enzyme Inhibitors results in decreased activity of OGA protein] which results in increased O-linked glycosylation of INTS14 protein (PMID 23301498)
- [Enzyme Inhibitors results in decreased activity of OGA protein] which results in increased O-linked glycosylation of INTS3 protein (PMID 23301498)
- [Enzyme Inhibitors results in decreased activity of OGA protein] which results in increased O-linked glycosylation of INTS6 protein (PMID 23301498)
- [Enzyme Inhibitors results in decreased activity of OGA protein] which results in increased O-linked glycosylation of IPO4 protein (PMID 23301498)
- [Enzyme Inhibitors results in decreased activity of OGA protein] which results in increased O-linked glycosylation of IPO5 protein (PMID 23301498)
- [Enzyme Inhibitors results in decreased activity of OGA protein] which results in increased O-linked glycosylation of IPO7 protein (PMID 23301498)
- [Enzyme Inhibitors results in decreased activity of OGA protein] which results in increased O-linked glycosylation of IQSEC1 protein (PMID 23301498)
- [Enzyme Inhibitors results in decreased activity of OGA protein] which results in increased O-linked glycosylation of IRAK1 protein (PMID 23301498)
- [Enzyme Inhibitors results in decreased activity of OGA protein] which results in increased O-linked glycosylation of IRF2BP2 protein (PMID 23301498)
- [Enzyme Inhibitors results in decreased activity of OGA protein] which results in increased O-linked glycosylation of IRF2BPL protein (PMID 23301498)
- [Enzyme Inhibitors results in decreased activity of OGA protein] which results in increased O-linked glycosylation of IRF9 protein (PMID 23301498)
- [Enzyme Inhibitors results in decreased activity of OGA protein] which results in increased O-linked glycosylation of IRGQ protein (PMID 23301498)
- [Enzyme Inhibitors results in decreased activity of OGA protein] which results in increased O-linked glycosylation of IRS2 protein (PMID 23301498)
- [Enzyme Inhibitors results in decreased activity of OGA protein] which results in increased O-linked glycosylation of ISYNA1 protein (PMID 23301498)
- [Enzyme Inhibitors results in decreased activity of OGA protein] which results in increased O-linked glycosylation of ITPA protein (PMID 23301498)
- [Enzyme Inhibitors results in decreased activity of OGA protein] which results in increased O-linked glycosylation of JMJD6 protein (PMID 23301498)
- [Enzyme Inhibitors results in decreased activity of OGA protein] which results in increased O-linked glycosylation of JPT2 protein (PMID 23301498)
- [Enzyme Inhibitors results in decreased activity of OGA protein] which results in increased O-linked glycosylation of JUN protein (PMID 23301498)
- [Enzyme Inhibitors results in decreased activity of OGA protein] which results in increased O-linked glycosylation of JUP protein (PMID 23301498)
- [Enzyme Inhibitors results in decreased activity of OGA protein] which results in increased O-linked glycosylation of KAT6A protein (PMID 23301498)
- [Enzyme Inhibitors results in decreased activity of OGA protein] which results in increased O-linked glycosylation of KAT7 protein (PMID 23301498)
- [Enzyme Inhibitors results in decreased activity of OGA protein] which results in increased O-linked glycosylation of KCMF1 protein (PMID 23301498)
- [Enzyme Inhibitors results in decreased activity of OGA protein] which results in increased O-linked glycosylation of KCNJ9 protein (PMID 23301498)
- [Enzyme Inhibitors results in decreased activity of OGA protein] which results in increased O-linked glycosylation of KCTD12 protein (PMID 23301498)
- [Enzyme Inhibitors results in decreased activity of OGA protein] which results in increased O-linked glycosylation of KCTD15 protein (PMID 23301498)
- [Enzyme Inhibitors results in decreased activity of OGA protein] which results in increased O-linked glycosylation of KDM3B protein (PMID 23301498)
- [Enzyme Inhibitors results in decreased activity of OGA protein] which results in increased O-linked glycosylation of KHDRBS1 protein (PMID 23301498)
- [Enzyme Inhibitors results in decreased activity of OGA protein] which results in increased O-linked glycosylation of KHSRP protein (PMID 23301498)
- [Enzyme Inhibitors results in decreased activity of OGA protein] which results in increased O-linked glycosylation of KIF23 protein (PMID 23301498)
- [Enzyme Inhibitors results in decreased activity of OGA protein] which results in increased O-linked glycosylation of KIF4A protein (PMID 23301498)
- [Enzyme Inhibitors results in decreased activity of OGA protein] which results in increased O-linked glycosylation of KLC1 protein (PMID 23301498)
- [Enzyme Inhibitors results in decreased activity of OGA protein] which results in increased O-linked glycosylation of KLC2 protein (PMID 23301498)
- [Enzyme Inhibitors results in decreased activity of OGA protein] which results in increased O-linked glycosylation of KLC4 protein (PMID 23301498)
- [Enzyme Inhibitors results in decreased activity of OGA protein] which results in increased O-linked glycosylation of KMT2A protein (PMID 23301498)
- [Enzyme Inhibitors results in decreased activity of OGA protein] which results in increased O-linked glycosylation of KNOP1 protein (PMID 23301498)
- [Enzyme Inhibitors results in decreased activity of OGA protein] which results in increased O-linked glycosylation of KPNA1 protein (PMID 23301498)
- [Enzyme Inhibitors results in decreased activity of OGA protein] which results in increased O-linked glycosylation of KPNA2 protein (PMID 23301498)
- [Enzyme Inhibitors results in decreased activity of OGA protein] which results in increased O-linked glycosylation of KPNA4 protein (PMID 23301498)
- [Enzyme Inhibitors results in decreased activity of OGA protein] which results in increased O-linked glycosylation of KPNB1 protein (PMID 23301498)
- [Enzyme Inhibitors results in decreased activity of OGA protein] which results in increased O-linked glycosylation of KRI1 protein (PMID 23301498)
- [Enzyme Inhibitors results in decreased activity of OGA protein] which results in increased O-linked glycosylation of KRT1 protein (PMID 23301498)
- [Enzyme Inhibitors results in decreased activity of OGA protein] which results in increased O-linked glycosylation of KRT10 protein (PMID 23301498)
- [Enzyme Inhibitors results in decreased activity of OGA protein] which results in increased O-linked glycosylation of KRT14 protein (PMID 23301498)
- [Enzyme Inhibitors results in decreased activity of OGA protein] which results in increased O-linked glycosylation of KRT16 protein (PMID 23301498)
- [Enzyme Inhibitors results in decreased activity of OGA protein] which results in increased O-linked glycosylation of KRT17 protein (PMID 23301498)
- [Enzyme Inhibitors results in decreased activity of OGA protein] which results in increased O-linked glycosylation of KRT2 protein (PMID 23301498)
- [Enzyme Inhibitors results in decreased activity of OGA protein] which results in increased O-linked glycosylation of KRT5 protein (PMID 23301498)
- [Enzyme Inhibitors results in decreased activity of OGA protein] which results in increased O-linked glycosylation of KRT6B protein (PMID 23301498)
- [Enzyme Inhibitors results in decreased activity of OGA protein] which results in increased O-linked glycosylation of KRT9 protein (PMID 23301498)
- [Enzyme Inhibitors results in decreased activity of OGA protein] which results in increased O-linked glycosylation of KTN1 protein (PMID 23301498)
- [Enzyme Inhibitors results in decreased activity of OGA protein] which results in increased O-linked glycosylation of LAMP1 protein (PMID 23301498)
- [Enzyme Inhibitors results in decreased activity of OGA protein] which results in increased O-linked glycosylation of LAMP2 protein (PMID 23301498)
- [Enzyme Inhibitors results in decreased activity of OGA protein] which results in increased O-linked glycosylation of LANCL1 protein (PMID 23301498)
- [Enzyme Inhibitors results in decreased activity of OGA protein] which results in increased O-linked glycosylation of LANCL2 protein (PMID 23301498)
- [Enzyme Inhibitors results in decreased activity of OGA protein] which results in increased O-linked glycosylation of LARP1 protein (PMID 23301498)
- [Enzyme Inhibitors results in decreased activity of OGA protein] which results in increased O-linked glycosylation of LARP1B protein (PMID 23301498)
- [Enzyme Inhibitors results in decreased activity of OGA protein] which results in increased O-linked glycosylation of LARP4 protein (PMID 23301498)
- [Enzyme Inhibitors results in decreased activity of OGA protein] which results in increased O-linked glycosylation of LARP4B protein (PMID 23301498)
- [Enzyme Inhibitors results in decreased activity of OGA protein] which results in increased O-linked glycosylation of LARP7 protein (PMID 23301498)
- [Enzyme Inhibitors results in decreased activity of OGA protein] which results in increased O-linked glycosylation of LARS1 protein (PMID 23301498)
- [Enzyme Inhibitors results in decreased activity of OGA protein] which results in increased O-linked glycosylation of LAS1L protein (PMID 23301498)
- [Enzyme Inhibitors results in decreased activity of OGA protein] which results in increased O-linked glycosylation of LDHA protein (PMID 23301498)
- [Enzyme Inhibitors results in decreased activity of OGA protein] which results in increased O-linked glycosylation of LDHB protein (PMID 23301498)
- [Enzyme Inhibitors results in decreased activity of OGA protein] which results in increased O-linked glycosylation of LGALS1 protein (PMID 23301498)
- [Enzyme Inhibitors results in decreased activity of OGA protein] which results in increased O-linked glycosylation of LGALS3BP protein (PMID 23301498)
- [Enzyme Inhibitors results in decreased activity of OGA protein] which results in increased O-linked glycosylation of LGMN protein (PMID 23301498)
- [Enzyme Inhibitors results in decreased activity of OGA protein] which results in increased O-linked glycosylation of LIG3 protein (PMID 23301498)
- [Enzyme Inhibitors results in decreased activity of OGA protein] which results in increased O-linked glycosylation of LIMA1 protein (PMID 23301498)
- [Enzyme Inhibitors results in decreased activity of OGA protein] which results in increased O-linked glycosylation of LIMD1 protein (PMID 23301498)
- [Enzyme Inhibitors results in decreased activity of OGA protein] which results in increased O-linked glycosylation of LIN28B protein (PMID 23301498)
- [Enzyme Inhibitors results in decreased activity of OGA protein] which results in increased O-linked glycosylation of LIN7C protein (PMID 23301498)
- [Enzyme Inhibitors results in decreased activity of OGA protein] which results in increased O-linked glycosylation of LINC00910 protein (PMID 23301498)
- [Enzyme Inhibitors results in decreased activity of OGA protein] which results in increased O-linked glycosylation of LLGL1 protein (PMID 23301498)
- [Enzyme Inhibitors results in decreased activity of OGA protein] which results in increased O-linked glycosylation of LLPH protein (PMID 23301498)
- [Enzyme Inhibitors results in decreased activity of OGA protein] which results in increased O-linked glycosylation of LMNA protein (PMID 23301498)
- [Enzyme Inhibitors results in decreased activity of OGA protein] which results in increased O-linked glycosylation of LMNB1 protein (PMID 23301498)
- [Enzyme Inhibitors results in decreased activity of OGA protein] which results in increased O-linked glycosylation of LPCAT1 protein (PMID 23301498)
- [Enzyme Inhibitors results in decreased activity of OGA protein] which results in increased O-linked glycosylation of LPP protein (PMID 23301498)
- [Enzyme Inhibitors results in decreased activity of OGA protein] which results in increased O-linked glycosylation of LRPPRC protein (PMID 23301498)
- [Enzyme Inhibitors results in decreased activity of OGA protein] which results in increased O-linked glycosylation of LRRC40 protein (PMID 23301498)
- [Enzyme Inhibitors results in decreased activity of OGA protein] which results in increased O-linked glycosylation of LRRC47 protein (PMID 23301498)
- [Enzyme Inhibitors results in decreased activity of OGA protein] which results in increased O-linked glycosylation of LRRC59 protein (PMID 23301498)
- [Enzyme Inhibitors results in decreased activity of OGA protein] which results in increased O-linked glycosylation of LRRFIP1 protein (PMID 23301498)
- [Enzyme Inhibitors results in decreased activity of OGA protein] which results in increased O-linked glycosylation of LRSAM1 protein (PMID 23301498)
- [Enzyme Inhibitors results in decreased activity of OGA protein] which results in increased O-linked glycosylation of LSM14A protein (PMID 23301498)
- [Enzyme Inhibitors results in decreased activity of OGA protein] which results in increased O-linked glycosylation of LSM2 protein (PMID 23301498)
- [Enzyme Inhibitors results in decreased activity of OGA protein] which results in increased O-linked glycosylation of LTF protein (PMID 23301498)
- [Enzyme Inhibitors results in decreased activity of OGA protein] which results in increased O-linked glycosylation of LTO1 protein (PMID 23301498)
- [Enzyme Inhibitors results in decreased activity of OGA protein] which results in increased O-linked glycosylation of LTV1 protein (PMID 23301498)
- [Enzyme Inhibitors results in decreased activity of OGA protein] which results in increased O-linked glycosylation of LUC7L2 protein (PMID 23301498)
- [Enzyme Inhibitors results in decreased activity of OGA protein] which results in increased O-linked glycosylation of LUC7L3 protein (PMID 23301498)
- [Enzyme Inhibitors results in decreased activity of OGA protein] which results in increased O-linked glycosylation of LUZP1 protein (PMID 23301498)
- [Enzyme Inhibitors results in decreased activity of OGA protein] which results in increased O-linked glycosylation of LYAR protein (PMID 23301498)
- [Enzyme Inhibitors results in decreased activity of OGA protein] which results in increased O-linked glycosylation of LYRM7 protein (PMID 23301498)
- [Enzyme Inhibitors results in decreased activity of OGA protein] which results in increased O-linked glycosylation of M6PR protein (PMID 23301498)
- [Enzyme Inhibitors results in decreased activity of OGA protein] which results in increased O-linked glycosylation of MACROD1 protein (PMID 23301498)
- [Enzyme Inhibitors results in decreased activity of OGA protein] which results in increased O-linked glycosylation of MAGEB2 protein (PMID 23301498)
- [Enzyme Inhibitors results in decreased activity of OGA protein] which results in increased O-linked glycosylation of MAGEL2 protein (PMID 23301498)
- [Enzyme Inhibitors results in decreased activity of OGA protein] which results in increased O-linked glycosylation of MALSU1 protein (PMID 23301498)
- [Enzyme Inhibitors results in decreased activity of OGA protein] which results in increased O-linked glycosylation of MAP1B protein (PMID 23301498)
- [Enzyme Inhibitors results in decreased activity of OGA protein] which results in increased O-linked glycosylation of MAP1S protein (PMID 23301498)
- [Enzyme Inhibitors results in decreased activity of OGA protein] which results in increased O-linked glycosylation of MAP3K4 protein (PMID 23301498)
- [Enzyme Inhibitors results in decreased activity of OGA protein] which results in increased O-linked glycosylation of MAP4 protein (PMID 23301498)
- [Enzyme Inhibitors results in decreased activity of OGA protein] which results in increased O-linked glycosylation of MAPK3 protein (PMID 23301498)
- [Enzyme Inhibitors results in decreased activity of OGA protein] which results in increased O-linked glycosylation of MAPK9 protein (PMID 23301498)
- [Enzyme Inhibitors results in decreased activity of OGA protein] which results in increased O-linked glycosylation of MARCKS protein (PMID 23301498)
- [Enzyme Inhibitors results in decreased activity of OGA protein] which results in increased O-linked glycosylation of MARCKSL1 protein (PMID 23301498)
- [Enzyme Inhibitors results in decreased activity of OGA protein] which results in increased O-linked glycosylation of MASTL protein (PMID 23301498)
- [Enzyme Inhibitors results in decreased activity of OGA protein] which results in increased O-linked glycosylation of MAT2A protein (PMID 23301498)
- [Enzyme Inhibitors results in decreased activity of OGA protein] which results in increased O-linked glycosylation of MATR3 protein (PMID 23301498)
- [Enzyme Inhibitors results in decreased activity of OGA protein] which results in increased O-linked glycosylation of MAVS protein (PMID 23301498)
- [Enzyme Inhibitors results in decreased activity of OGA protein] which results in increased O-linked glycosylation of MAZ protein (PMID 23301498)
- [Enzyme Inhibitors results in decreased activity of OGA protein] which results in increased O-linked glycosylation of MBD1 protein (PMID 23301498)
- [Enzyme Inhibitors results in decreased activity of OGA protein] which results in increased O-linked glycosylation of MBD3 protein (PMID 23301498)
- [Enzyme Inhibitors results in decreased activity of OGA protein] which results in increased O-linked glycosylation of MBNL1 protein (PMID 23301498)
- [Enzyme Inhibitors results in decreased activity of OGA protein] which results in increased O-linked glycosylation of MCCC2 protein (PMID 23301498)
- [Enzyme Inhibitors results in decreased activity of OGA protein] which results in increased O-linked glycosylation of MCM3 protein (PMID 23301498)
- [Enzyme Inhibitors results in decreased activity of OGA protein] which results in increased O-linked glycosylation of MCM3AP protein (PMID 23301498)
- [Enzyme Inhibitors results in decreased activity of OGA protein] which results in increased O-linked glycosylation of MCM6 protein (PMID 23301498)
- [Enzyme Inhibitors results in decreased activity of OGA protein] which results in increased O-linked glycosylation of MCMBP protein (PMID 23301498)
- [Enzyme Inhibitors results in decreased activity of OGA protein] which results in increased O-linked glycosylation of MCTS1 protein (PMID 23301498)
- [Enzyme Inhibitors results in decreased activity of OGA protein] which results in increased O-linked glycosylation of MDC1 protein (PMID 23301498)
